Cytochrome c-type protein nrfB (nrfB, b4071, UniProt P0ABL1)

Organism: Escherichia coli K-12 MG1655
Location: Periplasm (Potential)
General function: Involved in heme binding
Specific function: Plays a role in nitrite reduction

Reactions:
3 Menaquinol 8 + 2 Hydrogen ion + Nitrite => 3 Menaquinone 8 + 2 Water + Ammonium

Metabolites:
Ammonium; Hydrogen ion; Menaquinol 8; Nitrite; Ubiquinol-8; Ubiquinone-8; Water

References:
PMID 8265357, PMID 9278503, PMID 16738553, PMID 8057835, PMID 8039676